MNXR185167: lytic cellulose monooxygenase (C4-dehydrogenating)

Reaction: 4-dehydro-beta-D-glucosyl-[(1->4)-beta-D-glucosyl]n + a cellodextrin + FERRICYTOCHROME-B5 + H2O = CELLULOSE + Cytochromes-B-Reduced + O2
Not balanced or not checked.
Compounds:
- 4-dehydro-beta-D-glucosyl-[(1->4)-beta-D-glucosyl]n (MNXM166348; metacycM:4-Dehydro-Cellulose), C24H39O20*, charge 0, SMILES [*]C1O[C@H](CO)[C@@H](O[C@@H]2O[C@H](CO)[C@@H](O[C@@H]3O[C@H](CO)[C@@H](O[C@@H]4O[C@H](CO)C(=O)[C@H](O)[C@H]4O)[C@H](O)[C@H]3O)[C@H](O)[C@H]2O)[C@H](O)[C@H]1O
- a cellodextrin (MNXM46032; metacycM:Cellodextrins), C24H40O19*2, charge 0, SMILES [*][C@H]1[C@H](O)[C@@H](O)[C@H](O[C@H]2[C@H](O)[C@@H](O)[C@H](O[C@H]3[C@H](O)[C@@H](O)[C@H](O[C@H]4[C@H](O)[C@@H](O)[C@H]([*])O[C@@H]4CO)O[C@@H]3CO)O[C@@H]2CO)O[C@@H]1CO
- FERRICYTOCHROME-B5 (MNXM726595; seedM:cpd27029), C34H30FeN4O4*, charge -1, SMILES [*][Fe-]123N4C5=CC6=C(C=C)C(C)=C(C=C7C(C)=C(CCC(=O)[O-])C(=[N+]71)[CH+]C1=C(CCC(=O)[O-])C(C)=C(C=C4C(C=C)=C5C)N12)N63
- H2O (WATER; mnx:WATER), H2O, charge 0, SMILES [H]O[H]
- CELLULOSE (MNXM497080; seedM:cpd22518), C24H40O19*2, charge 0, SMILES [*][C@H]1[C@H](O)[C@@H](O)[C@H](O[C@H]2[C@H](O)[C@@H](O)[C@H](O[C@H]3[C@H](O)[C@@H](O)[C@H](O[C@H]4[C@H](O)[C@@H](O)[C@H]([*])O[C@@H]4CO)O[C@@H]3CO)O[C@@H]2CO)O[C@@H]1CO
- Cytochromes-B-Reduced (MNXM726612; seedM:cpd26781), C34H30FeN4O4*, charge -2, SMILES [*][Fe-2]123N4C5=CC6=C(C=C)C(C)=C(C=C7C(C)=C(CCC(=O)[O-])C(=[N+]71)[CH+]C1=C(CCC(=O)[O-])C(C)=C(C=C4C(C=C)=C5C)N12)N63
- O2 (MNXM735438; chebi:15379), O2, charge 0, SMILES O=O
EC numbers: 1.14.99.56 (lytic cellulose monooxygenase (C4-dehydrogenating))

The same reaction in each source database:
- ModelSEED rxn43461: O2 + CELLULOSE + Cytochromes-B-Reduced = H2O + Cellodextrins + FERRICYTOCHROME-B5 + 4-Dehydro-Cellulose
